Data on one enzyme class from the literature (BRENDA) (part 1 of 19)
Reaction: similar to cathepsin L, but with much less activity on Z-Phe-Arg-/-NHMec, and additional information activity on the Z-Val-Val-Arg-/- compound

Enzyme: EC 3.4.22.27: cathepsin S.
Class: Hydrolases > Acting on peptide bonds (peptidases) > Cysteine endopeptidases
Synonyms: C01.034, Cat S, cath S, cathepsin S, cathepsin S-like cysteine proteinase, CatS, CatSPP, CTSS, Hacp-s, PoCtS, rs1136774, rs16827671, rs34495036, rs35989725, rs3754212, rs7534124
Protein:
- Homo sapiens, Oryctolagus cuniculus, Bos taurus, Canis lupus familiaris, Mus musculus, Saimiri boliviensis, Rattus norvegicus, Ovis aries, Paralichthys olivaceus [Schick 1998, Maciewicz 1988, Baker 2003, Bania 2003, Cywin 2003, Dahl 2001, Walker 2000, Katunuma 1999a, Marquis 2001, Guo 2000, Katunuma 1999b, Mason 2001, Mason 1998, Maubach 1997, McGrath 1998, Pietschmann 2002, Quraishi 2001, Rydzewski 2002, Robichaud 2003, Wiederanders 2000, Ward 2002, Schmid 1997, Shindo 2002, Thurmond 2004, Tobbell 2002]
- further papers [Guay 2000, Kirschke 1986, Cookson 1985, Brömme 1989, Wiederanders 1992, Kirschke 1989, Wiederanders 1991, Brömme 1996, Shi 1992, Petanceska 1992, Shaw 1993, Turk 1994, Kopitar 1996, Brömme 1993, Brömme 1991, Ritonja 1991, Dolenc 1992, Brömme 1994, Leonardi 1996, Xin 1994, Gour-Salin 1994, Cheng 2006, Liu 2006, Gustin 2005, Liu 2005]
- further papers [Alper 2006, Tully 2006a, Tully 2006b, Liu 2004, Boes 2005, Taleb 2005, Vasiljeva 2005, Shen 2004, Wang 2006, Rodgers 2006, Grice 2006, Tully 2006c, Bekkali 2007, Chatterjee 2007, Gauthier 2007, Gupta 2008, Flannery 2006, Novinec 2007, Chang 2007, Patterson 2006, Burden 2008, Clark 2007, Cheng 2008, de Nooijer 2009, Irie 2008a]
- further papers [Ayesa 2009, Aikawa 2009, Polyakova 2009, Seo 2009, Luetzner 2008, Markt 2008, Irie 2008d, Sasaki 2010, Coppini 2010, Ameriks 2009a, Ameriks 2009b, Lee-Dutra 2010, Wiener 2010a, Wiener 2010b, Li 2009, Lindahl 2009, Gu 2009, Burden 2009, Wiener 2010c, Schoenefuss 2009, Paraoan 2009, Samokhin 2010, Costantino 2009, Chen 2010, Clark 2009]
- further papers [Lorenz 2010, Deng 2010, Oliveira 2010, Baston-Buest 2010, Wilder 2011, Cai 2010a, Cai 2010b, Cai 2010c, Kim 2010]
- 6-8 week-old male BALB/c mice; Mus musculus [Williams 2009]
- C57/BL6 mice; Mus musculus, Mus musculus C57BL/6 [Wang 2006]
- C57BL/6 mice; Mus musculus, Mus musculus C57BL/6 [Beers 2005, Yang 2005]
- C57BL/6 mice and SOD1-G93A transgenic mice (model of amyotrophic lateral sclerosis); Mus musculus [Wendt 2008]
- beagle; Canis lupus familiaris [Thurmond 2004]
- male wistar rat; Rattus norvegicus [Leichsenring 2008]
- mature female cynomolgus; Platyrrhini [Thurmond 2004]
- A0A0K0M968; Sciaenops ocellatus [Sun 2016]
- A0A248QF88 (i.e. Pimelodus fulvidraco or Pelteobagrus fulvidraco); Tachysurus fulvidraco [Wang 2017]
- cp-II (O18456); Heterodera avenae [Thakur 2014]
- ctss (B3VCD5) (rafinesque 1818, channel catfish); Ictalurus punctatus [Yeh 2008]
- Ctss (O70370); Mus musculus [Akahoshi 2007, Rauner 2014, Li 2015, Dekita 2017, Oresic Bender 2015, Kumar Vr 2016]

References:
[Schick 1998] Schick, C.; Pemberton, P.A.; Shi, G.P.; Kamachi, Y.; Cataltepe, S.; Bartuski, A.J.; Gornstein, E.R.; Brömme, D.; Chapman, H.A.; Silverman, G.A. Cross-class inhibition of the cysteine proteinases cathepsins K, L, and S by the serpin squamous cell carcinoma antigen I: a kinetic analysis (1998), Biochemistry, 37, 5258-5266.
[Maciewicz 1988] Maciewicz, R.A.; Etherington, D.J. A comparison of four cathepsins (B, L, N and S) with collagenolytic activity from rabbit spleen (1988), Biochem. J., 256, 433-440.
[Baker 2003] Baker, S.M.; Karlsson, L.; Thurmond, R.L. Cloning, expression, purification, and activity of dog (Canis familiaris) and monkey (Saimiri boliviensis) cathepsin S (2003), Protein Expr. Purif., 28, 93-101.
[Bania 2003] Bania, J.; Gatti, E.; Lelouard, H.; David, A.; Cappello, F.; Weber, E.; Camosseto, V.; Pierre, P. Human cathepsin S, but not cathepsin L, degrades efficiently MHC class II-associated invariant chain in nonprofessional APCs (2003), Proc. Natl. Acad. Sci. USA, 100, 6664-6669.
[Cywin 2003] Cywin, C.L.; Firestone, R.A.; McNeil, D.W.; Grygon, C.A.; Crane, K.M.; White, D.M.; Kinkade, P.R.; Hopkins, J.L.; Davidson, W.; Labadia, M.E.; Wildeson, J.; Morelock, M.M.; Peterson, J.D.; Raymond, E.L.; Brown, M.L.; Spero, D.M. The design of potent hydrazones and disulfides as cathepsin S inhibitors (2003), Bioorg. Med. Chem., 11, 733-740.
[Dahl 2001] Dahl, S.W.; Halkier, T.; Lauritzen, C.; Dolenc, I.; Pedersen, J.; Turk, V.; Turk, B. Human recombinant Pro-dipeptidyl peptidase I (cathepsin C) can be activated by cathepsins L and S but not by autocatalytic processing (2001), Biochemistry, 40, 1671-1678.
[Walker 2000] Walker, B.; Lynas, J.F.; Meighan, M.A.; Bromme, D. Evaluation of dipeptide alpha-keto-beta-aldehydes as new inhibitors of cathepsin S (2000), Biochem. Biophys. Res. Commun., 275, 401-405.
[Katunuma 1999a] Katunuma, N.; Murata, E.; Kakegawa, H.; Matsui, A.; Tsuzuki, H.; Tsuge, H.; Turk, D.; Turk, V.; Fukushima, M.; Tada, Y.; Asao, T. Structure based development of novel specific inhibitors for cathepsin L and cathepsin S in vitro and in vivo (1999), FEBS Lett., 458, 6-10.
[Marquis 2001] Marquis, R.W.; Ru, Y.; LoCastro, S.M.; Zeng, J.; et al. Azepanone-based Inhibitors of human and rat cathepsin K (2001), J. Med. Chem., 44, 1380-1395.
[Guo 2000] Guo, Y.L.; Kurz, U.; Schultz, J.E.; Lim, C.C.; Wiederanders, B.; Schilling, K. The a 1/2 helical backbone of the prodomains defines the intrinsic inhibitory specificity in the cathepsin L-like cysteine protease subfamily (2000), FEBS Lett., 469, 203-207.
[Katunuma 1999b] Katunuma, N.; Matsui, A.; Kakegawa, T.; Murata, E.; Asao, T.; Ohba, Y. Study of the functional share of lysosomal cathepsins by the development of specific inhibitors (1999), Adv. Enzyme Regul., 39, 247-260.
[Mason 2001] Mason, C.S.; Lamers, M.B.; Henderson, I.M.; Monk, T.; Williams, D.H. Baculoviral expression and characterization of rodent cathepsin S (2001), Protein Expr. Purif., 23, 45-54.
[Mason 1998] Mason, R.W.; Sol-Church, K.; Abrahamson, M. Amino acid substitutions in the N-terminal segment of cystatin C create selective protein inhibitors of lysosomal cysteine proteinases (1998), Biochem. J., 330, 833-838.
[Maubach 1997] Maubach, G.; Schilling, K.; Rommerskirch, W.; Wenz, I.; Schultz, J.E.; Weber, E.; Wiederanders, B. The inhibition of cathepsin S by its propeptide-specificity and mechanism of action (1997), Eur. J. Biochem., 250, 745-750.
[McGrath 1998] McGrath, M.E.; Palmer, J.T.; Bromme, D.; Somoza, J.R. Crystal structure of human cathepsin S (1998), Protein Sci., 7, 1294-1302.
[Pietschmann 2002] Pietschmann, S.; Fehn, M.; Kaulmann, G.; Wenz, I.; Wiederanders, B.; Schilling, K. Foldase function of the cathepsin S proregion is strictly based upon its domain structure (2002), J. Biol. Chem., 383, 1453-1458.
[Quraishi 2001] Quraishi, O.; Storer, A.C. Identification of internal autoproteolytic cleavage sites within the prosegments of recombinant procathepsin B and procathepsin S. Contribution of a plausible unimolecular autoproteolytic event for the processing of zymogens belonging to the papain family (2001), J. Biol. Chem., 276, 8118-8124.
[Rydzewski 2002] Rydzewski, R.M.; Bryant, C.; Oballa, R.; Wesolowski, G.; Rodan, S.B.; Bass, K.E.; Wong, D.H. Peptidic 1-cyanopyrrolidines: synthesis and SAR of a series of potent, selective cathepsin inhibitors (2002), Bioorg. Med. Chem., 10, 3277-3284.
[Robichaud 2003] Robichaud, J.; Oballa, R.; Prasit, P.; Falgueyret, J.P.; Percival, M.D.; Wesolowski, G.; Rodan, S.B.; Kimmel, D.; Johnson, C.; Bryant, C.; Venkatraman, S.; Setti, E.; Mendonca, R.; Palmer, J.T. A novel class of nonpeptidic biaryl inhibitors of human cathepsin K (2003), J. Med. Chem., 46, 3709-3727.
[Wiederanders 2000] Wiederanders, B. The function of propeptide domains of cysteine proteinases (2000), Adv. Exp. Med. Biol., 477, 261-270.
[Ward 2002] Ward, Y.D.; Thomson, D.S.; Frye, L.L.; Cywin, C.L.; Morwick, T.; Emmanuel, M.J.; Zindell, R.; McNeil, D.; Bekkali, Y.; Girardot, M.; Hrapchak, M.; DeTuri, M.; Crane, K.; White, D.; Pav, S.; Wang, Y.; Hao, M.H.; Grygon, C.A.; Labadia, M.E.; Freeman, D.M.; Davidson, W.; Hopkins, J.L.; Brown, M.L.; Spero, D.M.; Giradot, M. Design and synthesis of dipeptide nitriles as reversible and potent Cathepsin S inhibitors (2002), J. Med. Chem., 45, 5471-5482.
[Schmid 1997] Schmid, H.; Koop, M.; Utermann, S.; Lambacher, L.; Mayer, P.; Schaefer, L. Specific catalytic activity of cathepsin S in comparison to cathepsins B and L along the rat nephron (1997), Biol. Chem., 378, 61-69.
[Shindo 2002] Shindo, K.; Suzuki, H.; Okuda, T. Paecilopeptin, a new cathepsin S inhibitor produced by Paecilomyces carneus (2002), Biosci. Biotechnol. Biochem., 66, 2444-2448.
[Thurmond 2004] Thurmond, R.L.; Sun, S.; Sehon, C.A.; Baker, S.M.; Cai, H.; Gu, Y.; Jiang, W.; Riley, J.P.; Williams, K.N.; Edwards, J.P.; Karlsson, L. Identification of a potent and selective noncovalent cathepsin S inhibitor (2004), J. Pharmacol. Exp. Ther., 308, 268-276.
[Tobbell 2002] Tobbell, D.A.; Middleton, B.J.; Raines, S.; Needham, M.R.; Taylor, I.W.; Beveridge, J.Y.; Abbott, W.M. Identification of in vitro folding conditions for procathepsin S and cathepsin S using fractional factorial screens (2002), Protein Expr. Purif., 24, 242-254.
[Guay 2000] Guay, J.; Falgueyret, J.P.; Ducret, A.; Percival, M.D.; Mancini, J.A. Potency and selectivity of inhibition of cathepsin K, L and S by their respective propeptides (2000), Eur. J. Biochem., 267, 6311-6318.
[Kirschke 1986] Kirschke, H.; Schmidt, I.; Wiederanders, B. Cathepsin S. The cysteine proteinase from bovine lymphoid tissue is distinct from cathepsin L (EC 3.4.22.15) (1986), Biochem. J., 240, 455-459.
[Cookson 1985] Cookson, E.J.; Beynon, R.J. Pyridoxal phosphate as a specific label for fragments of glycogen phosphorylase (1985), Biochem. Soc. Trans., 13, 1168-1170.
[Brömme 1989] Brömme, D.; Steinert, A.; Friebe, S.; Fittkau, S.; Wiederanders, B.; Kirschke, H. The specificity of bovine spleen cathepsin S. A comparison with rat liver cathepsins L and B (1989), Biochem. J., 264, 475-481.
[Wiederanders 1992] Wiederanders, B.; Brömme, D.; Kirschke, H.; Von Figura, K.; Schmidt, B.; Peters, C. Phylogenetic conservation of cysteine proteinases. Cloning and expression of a cDNA coding for human cathepsin S (1992), J. Biol. Chem., 267, 13708-13713.
[Kirschke 1989] Kirschke, H.; Wiederanders, B.; Brömme, D.; Rinne, A. Cathepsin S from bovine spleen. Purification, distribution, intracellular localization and action on proteins (1989), Biochem. J., 264, 467-473.
[Wiederanders 1991] Wiederanders, B.; Brömme, D.; Kirschke, H.; Kalkkinen, N.; Rinne, A.; Paquette, T.; Toothman, P. Primary structure of bovine cathepsin S. Comparison to cathepsins L, H, B and papain (1991), FEBS Lett., 286, 189-192.
[Brömme 1996] Brömme, D.; McGrath, M.E. High level expression and crystallization of recombinant human cathepsin S (1996), Protein Sci., 5, 789-791.
[Shi 1992] Shi, G.P.; Munger, J.S.; Meara, J.P.; Rich, D.H.; Chapman, H.A. Molecular cloning and expression of human alveolar macrophage cathepsin S, an elastinolytic cysteine protease (1992), J. Biol. Chem., 267, 7258-7262.
[Petanceska 1992] Petanceska, S.; Devi, L. Sequence analysis, tissue distribution, and expression of rat cathepsin S (1992), J. Biol. Chem., 267, 26038-26043.
[Shaw 1993] Shaw, E.; Mohanty, S.; Colic, A.; Stoka, V.; Turk, V. The affinity-labelling of cathepsin S with peptidyl diazomethyl ketones. Comparison with the inhibition of cathepsin L and calpain (1993), FEBS Lett., 334, 340-342.
[Turk 1994] Turk, B.; Colic, A.; Stoka, V.; Turk, V. Kinetics of inhibition of bovine cathepsin S by bovine stefin B (1994), FEBS Lett., 339, 155-159.
[Kopitar 1996] Kopitar, G.; Dolinar, M.; Strukelj, B.; Pungercar, B.; Turk, V. Folding and activation of human procathepsin S from inclusion bodies produced in Escherichia coli (1996), Eur. J. Biochem., 236, 558-562.
[Brömme 1993] Brömme, D.; Bonneau, P.R.; Lachance, P.; Wiederanders, B.; Kirschke, H.; Peters, C.; Thomas, D.Y.; Storer, A.C.; Vernet, T. Functional expression of human cathepsin S in Saccharomyces cerevisiae. Purification and characterization of the recombinant enzyme (1993), J. Biol. Chem., 268, 4832-4838.
[Brömme 1991] Brömme, D.; Kirschke, H.; Rinne, R. Tight-binding inhibition of cathepsin S by cystatins (1991), Biomed. Biochim. Acta, 50, 631-635.
[Ritonja 1991] Ritonja, A.; Colic, A.; Dolenc, I.; Ogrinc, T.; Podobnik, M.; Turk, V. The complete amino acid sequence of bovine cathepsin S and a partial sequence of bovine cathepsin L (1991), FEBS Lett., 283, 329-331.
[Dolenc 1992] Dolenc, I.; Ritonja, A.; Colic, A.; Podobnik, M.; Ogrinc, T.; Turk, V. Bovine cathepsins S and L: isolation and amino acid sequences (1992), Biol. Chem. Hoppe-Seyler, 373, 407-412.
[Brömme 1994] Brömme, D.; Smith, R.A.; Coles, P.J.; Kirschke, H.; Storer, A.C.; Krantz, A. Potent inactivation of cathepsins S and L by peptidyl (acyloxy)methyl ketones (1994), Biol. Chem. Hoppe-Seyler, 375, 343-347.
[Leonardi 1996] Leonardi, A.; Turk, B.; Turk, V. Inhibition of bovine cathepsins L and S by stefins and cystatins (1996), Biol. Chem. Hoppe-Seyler, 377, 319-321.
[Xin 1994] Xin, X.Q.; Gunesekera, B.; Mason, R.W. The specificity and elastinolytic activities of bovine cathepsins S and H (1994), Arch. Biochem. Biophys., 299, 334-339.
[Gour-Salin 1994] Gour-Salin, B.J.; Lachance, P.; Bonneau, P.R.; Storer, A.C.; Kirschke, H.; Broemme, D. E-64 analogs as inhibitors of cathepsin S: Importance of the S2-P2 intercations for potency and selectivity (1994), Bioorg. Chem., 22, 227-241.
[Cheng 2006] Cheng, X.W.; Kuzuya, M.; Nakamura, K.; Di, Q.; Liu, Z.; Sasaki, T.; Kanda, S.; Jin, H.; Shi, G.P.; Murohara, T.; Yokota, M.; Iguchi, A. Localization of cysteine protease, cathepsin S, to the surface of vascular smooth muscle cells by association with integrin alphanubeta3 (2006), Am. J. Pathol., 168, 685-694.
[Liu 2006] Liu, J.; Ma, L.; Yang, J.; Ren, A.; Sun, Z.; Yan, G.; Sun, J.; Fu, H.; Xu, W.; Hu, C.; Shi, G.P. Increased serum cathepsin S in patients with atherosclerosis and diabetes (2006), Atherosclerosis, 186, 411-419.
[Gustin 2005] Gustin, D.J.; Sehon, C.A.; Wei, J.; Cai, H.; Meduna, S.P.; Khatuya, H.; Sun, S.; Gu, Y.; Jiang, W.; Thurmond, R.L.; Karlsson, L.; Edwards, J.P. Discovery and SAR studies of a novel series of noncovalent cathepsin S inhibitors (2005), Bioorg. Med. Chem. Lett., 15, 1687-1691.
[Liu 2005] Liu, H.; Tully, D.C.; Epple, R.; Bursulaya, B.; Li, J.; Harris, J.L.; Williams, J.A.; Russo, R.; Tumanut, C.; Roberts, M.J.; Alper, P.B.; He, Y.; Karanewsky, D.S. Design and synthesis of arylaminoethyl amides as noncovalent inhibitors of cathepsin S. Part 1 (2005), Bioorg. Med. Chem. Lett., 15, 4979-4984.
[Alper 2006] Alper, P.B.; Liu, H.; Chatterjee, A.K.; Nguyen, K.T.; Tully, D.C.; Tumanut, C.; Li, J.; Harris, J.L.; Tuntland, T.; Chang, J.; Gordon, P.; Hollenbeck, T.; Karanewsky, D.S. Arylaminoethyl amides as noncovalent inhibitors of cathepsin S. Part 2: optimization of P1 and N-aryl (2006), Bioorg. Med. Chem. Lett., 16, 1486-1490.
[Tully 2006a] Tully, D.C.; Liu, H.; Alper, P.B.; Chatterjee, A.K.; Epple, R.; Roberts, M.J.; Williams, J.A.; Nguyen, K.T.; Woodmansee, D.H.; Tumanut, C.; Li, J.; Spraggon, G.; Chang, J.; Tuntland, T.; Harris, J.L.; Karanewsky, D.S. Synthesis and evaluation of arylaminoethyl amides as noncovalent inhibitors of cathepsin S. Part 3: heterocyclic P3 (2006), Bioorg. Med. Chem. Lett., 16, 1975-1980.
[Tully 2006b] Tully, D.C.; Liu, H.; Chatterjee, A.K.; Alper, P.B.; Williams, J.A.; Roberts, M.J.; Mutnick, D.; Woodmansee, D.H.; Hollenbeck, T.; Gordon, P.; Chang, J.; Tuntland, T.; Tumanut, C.; Li, J.; Harris, J.L.; Karanewsky, D.S. Arylaminoethyl carbamates as a novel series of potent and selective cathepsin S inhibitors (2006), Bioorg. Med. Chem. Lett., 16, 5107-5111.
[Liu 2004] Liu, W.; Spero, D.M. Cysteine protease cathepsin S as a key step in antigen presentation (2004), Drug News Perspect., 17, 357-363.
[Boes 2005] Boes, M.; van der Wel, N.; Peperzak, V.; Kim, Y.M.; Peters, P.J.; Ploegh, H. In vivo control of endosomal architecture by class II-associated invariant chain and cathepsin S (2005), Eur. J. Immunol., 35, 2552-2562.
[Taleb 2005] Taleb, S.; Lacasa, D.; Bastard, J.P.; Poitou, C.; Cancello, R.; Pelloux, V.; Viguerie, N.; Benis, A.; Zucker, J.D.; Bouillot, J.L.; Coussieu, C.; Basdevant, A.; Langin, D.; Clement, K. Cathepsin S, a novel biomarker of adiposity: relevance to atherogenesis (2005), FASEB J., 19, 1540-1542.
[Vasiljeva 2005] Vasiljeva, O.; Dolinar, M.; Pungercar, J.R.; Turk, V.; Turk, B. Recombinant human procathepsin S is capable of autocatalytic processing at neutral pH in the presence of glycosaminoglycans (2005), FEBS Lett., 579, 1285-1290.
[Shen 2004] Shen, L.; Sigal, L.J.; Boes, M.; Rock, K.L. Important role of cathepsin S in generating peptides for TAP-independent MHC class I crosspresentation in vivo (2004), Immunity, 21, 155-165.
[Wang 2006] Wang, B.; Sun, J.; Kitamoto, S.; Yang, M.; Grubb, A.; Chapman, H.A.; Kalluri, R.; Shi, G.P. Cathepsin S controls angiogenesis and tumor growth via matrix-derived angiogenic factors (2006), J. Biol. Chem., 281, 6020-6029.
[Beers 2005] Beers, C.; Burich, A.; Kleijmeer, M.J.; Griffith, J.M.; Wong, P.; Rudensky, A.Y. Cathepsin S controls MHC class II-mediated antigen presentation by epithelial cells in vivo (2005), J. Immunol., 174, 1205-1212.
[Yang 2005] Yang, H.; Kala, M.; Scott, B.G.; Goluszko, E.; Chapman, H.A.; Christadoss, P. Cathepsin S is required for murine autoimmune myasthenia gravis pathogenesis (2005), J. Immunol., 174, 1729-1737.
[Rodgers 2006] Rodgers, K.J.; Watkins, D.J.; Miller, A.L.; Chan, P.Y.; Karanam, S.; Brissette, W.H.; Long, C.J.; Jackson, C.L. Destabilizing role of cathepsin S in murine atherosclerotic plaques (2006), Arterioscler. Thromb. Vasc. Biol., 26, 851-856.
[Grice 2006] Grice, C.A.; Tays, K.; Khatuya, H.; Gustin, D.J.; Butler, C.R.; Wei, J.; Sehon, C.A.; Sun, S.; Gu, Y.; Jiang, W.; Thurmond, R.L.; Karlsson, L.; Edwards, J.P. The SAR of 4-substituted (6,6-bicyclic) piperidine cathepsin S inhibitors (2006), Bioorg. Med. Chem. Lett., 16, 2209-2212.
[Tully 2006c] Tully, D.C.; Liu, H.; Chatterjee, A.K.; Alper, P.B.; Epple, R.; Williams, J.A.; Roberts, M.J.; Woodmansee, D.H.; Masick, B.T.; Tumanut, C.; Li, J.; Spraggon, G.; Hornsby, M.; Chang, J.; Tuntland, T.; Hollenbeck, T.; Gordon, P.; Harris, J.L.; Karanewsky, D.S. Synthesis and SAR of arylaminoethyl amides as noncovalent inhibitors of cathepsin S: P3 cyclic ethers (2006), Bioorg. Med. Chem. Lett., 16, 5112-5117.
[Bekkali 2007] Bekkali, Y.; Thomson, D.S.; Betageri, R.; Emmanuel, M.J.; Hao, M.H.; Hickey, E.; Liu, W.; Patel, U.; Ward, Y.D.; Young, E.R.; Nelson, R.; Kukulka, A.; Brown, M.L.; Crane, K.; White, D.; Freeman, D.M.; Labadia, M.E.; Wildeson, J.; Spero, D.M. Identification of a novel class of succinyl-nitrile-based cathepsin S inhibitors (2007), Bioorg. Med. Chem. Lett., 17, 2465-2469.
[Chatterjee 2007] Chatterjee, A.K.; Liu, H.; Tully, D.C.; Guo, J.; Epple, R.; Russo, R.; Williams, J.; Roberts, M.; Tuntland, T.; Chang, J.; Gordon, P.; Hollenbeck, T.; Tumanut, C.; Li, J.; Harris, J.L. Synthesis and SAR of succinamide peptidomimetic inhibitors of cathepsin S (2007), Bioorg. Med. Chem. Lett., 17, 2899-2903.
[Gauthier 2007] Gauthier, J.Y.; Black, W.C.; Courchesne, I.; Cromlish, W.; Desmarais, S.; Houle, R.; Lamontagne, S.; Li, C.S.; Masse, F.; McKay, D.J.; Ouellet, M.; Robichaud, J.; Truchon, J.F.; Truong, V.L.; Wang, Q.; Percival, M.D. The identification of potent, selective, and bioavailable cathepsin S inhibitors (2007), Bioorg. Med. Chem. Lett., 17, 4929-4933.
[Gupta 2008] Gupta, S.; Singh, R.K.; Dastidar, S.; Ray, A.; Expert Opin. Ther. Targets 12, 291-299 (2008) Cysteine cathepsin S as an immunomodulatory target: present and future trends
[Flannery 2006] Flannery, T.; McQuaid, S.; McGoohan, C.; McConnell, R.S.; McGregor, G.; Mirakhur, M.; Hamilton, P.; Diamond, J.; Cran, G.; Walker, B.; Scott, C.; Martin, L.; Ellison, D.; Patel, C.; Nicholson, C.; Mendelow, D.; McCormick, D.; Johnston, P.G. Cathepsin S expression: An independent prognostic factor in glioblastoma tumours - A pilot study (2006), Int. J. Cancer, 119, 854-860.
[Novinec 2007] Novinec, M.; Grass, R.N.; Stark, W.J.; Turk, V.; Baici, A.; Lenarcic, B. Interaction between human cathepsins K, L, and S and elastins: mechanism of elastinolysis and inhibition by macromolecular inhibitors (2007), J. Biol. Chem., 282, 7893-7902.
[Chang 2007] Chang, W.W.; Wu, H.; Yeh, C.; Wu, C.; Chang, J. Lysosomal cysteine proteinase cathepsin S as a potential target for anti-cancer therapy (2007), J. Cancer Mol., 3, 5-14.
[Patterson 2006] Patterson, A.W.; Wood, W.J.; Hornsby, M.; Lesley, S.; Spraggon, G.; Ellman, J.A. Identification of selective, nonpeptidic nitrile inhibitors of cathepsin S using the substrate activity screening method (2006), J. Med. Chem., 49, 6298-6307.
[Burden 2008] Burden, R.E.; Snoddy, P.; Buick, R.J.; Johnston, J.A.; Walker, B.; Scott, C.J. Recombinant cathepsin S propeptide attenuates cell invasion by inhibition of cathepsin L-like proteases in tumor microenvironment (2008), Mol. Cancer Ther., 7, 538-547.
[Akahoshi 2007] Akahoshi, N.; Murashima, Y.L.; Himi, T.; Ishizaki, Y.; Ishii, I. Increased expression of the lysosomal protease cathepsin S in hippocampal microglia following kainate-induced seizures (2007), Neurosci. Lett., 429, 136-141.
[Clark 2007] Clark, A.K.; Yip, P.K.; Grist, J.; Gentry, C.; Staniland, A.A.; Marchand, F.; Dehvari, M.; Wotherspoon, G.; Winter, J.; Ullah, J.; Bevan, S.; Malcangio, M. Inhibition of spinal microglial cathepsin S for the reversal of neuropathic pain (2007), Proc. Natl. Acad. Sci. USA, 104, 10655-10660.
[Cheng 2008] Cheng, F.C.; Feng, J.J.; Chen, K.H.; Imanishi, H.; Fujishima, M.; Takekoshi, H.; Naoki, Y.; Shimoda, M. Chlorella powder inhibits the activities of peptidase cathepsin S, PLA2, cyclooxygenase-2, thromboxane synthase, tyrosine phosphatases, tumor necrosis factor-alpha converting enzyme, calpain and kinases (2008), Int. J. Food Sci. Nutr., 60 Suppl 1, 89-98.
[de Nooijer 2009] de Nooijer, R.; Bot, I.; von der Thuesen, J.H.; Leeuwenburgh, M.A.; Overkleeft, H.S.; Kraaijeveld, A.O.; Dorland, R.; van Santbrink, P.J.; van Heiningen, S.H.; Westra, M.M.; Kovanen, P.T.; Jukema, J.W.; van der Wall, E.E.; van Berkel, T.J.; Shi, G.P.; Biessen, E.A. Leukocyte cathepsin S is a potent regulator of both cell and matrix turnover in advanced atherosclerosis (2009), Arterioscler. Thromb. Vasc. Biol., 29, 188-194.
[Irie 2008a] Irie, O.; Ehara, T.; Iwasaki, A.; Yokokawa, F.; Sakaki, J.; Hirao, H.; Kanazawa, T.; Teno, N.; Horiuchi, M.; Umemura, I.; Gunji, H.; Masuya, K.; Hitomi, Y.; Iwasaki, G.; Nonomura, K.; Tanabe, K.; Fukaya, H.; Kosaka, T.; Snell, C.R.; Hallett, A. Discovery of selective and nonpeptidic cathepsin S inhibitors (2008), Bioorg. Med. Chem. Lett., 18, 3959-3962.
[Ayesa 2009] Ayesa, S.; Lindquist, C.; Agback, T.; Benkestock, K.; Classon, B.; Henderson, I.; Hewitt, E.; Jansson, K.; Kallin, A.; Sheppard, D.; Samuelsson, B. Solid-phase parallel synthesis and SAR of 4-amidofuran-3-one inhibitors of cathepsin S: effect of sulfonamides P3 substituents on potency and selectivity (2009), Bioorg. Med. Chem., 17, 1307-1324.
[Leichsenring 2008] Leichsenring, A.; Baecker, I.; Wendt, W.; Andriske, M.; Schmitz, B.; Stichel, C.C.; Luebbert, H. Differential expression of cathepsin S and X in the spinal cord of a rat neuropathic pain model (2008), BMC Neurosci., 9, 80.
[Wendt 2008] Wendt, W.; Luebbert, H.; Stichel, C.C. Upregulation of cathepsin S in the aging and pathological nervous system of mice (2008), Brain Res., 1232, 7-20.
[Aikawa 2009] Aikawa, E.; Aikawa, M.; Libby, P.; Figueiredo, J.L.; Rusanescu, G.; Iwamoto, Y.; Fukuda, D.; Kohler, R.H.; Shi, G.P.; Jaffer, F.A.; Weissleder, R. Arterial and aortic valve calcification abolished by elastolytic cathepsin S deficiency in chronic renal disease (2009), Circulation, 119, 1785-1794.
[Polyakova 2009] Polyakova, O.; Dear, D.; Stern, I.; Martin, S.; Hirst, E.; Bawumia, S.; Nash, A.; Dodson, G.; Bronstein, I.; Bayley, P.M. Proteolysis of prion protein by cathepsin S generates a soluble beta-structured intermediate oligomeric form, with potential implications for neurotoxic mechanisms (2009), Eur. Biophys. J., 38, 209-218.
[Seo 2009] Seo, H.R.; Bae, S.; Lee, Y.S. Radiation-induced cathepsin S is involved in radioresistance (2009), Int. J. Cancer, 124, 1794-1801.
[Luetzner 2008] Luetzner, N.; Kalbacher, H. Quantifying cathepsin S activity in antigen presenting cells using a novel specific substrate (2008), J. Biol. Chem., 283, 36185-36194.
[Markt 2008] Markt, P.; McGoohan, C.; Walker, B.; Kirchmair, J.; Feldmann, C.; De Martino, G.; Spitzer, G.; Distinto, S.; Schuster, D.; Wolber, G.; Laggner, C.; Langer, T. Discovery of novel cathepsin S inhibitors by pharmacophore-based virtual high-throughput screening (2008), J. Chem. Inf. Model., 48, 1693-1705.
[Irie 2008d] Irie, O.; Kosaka, T.; Ehara, T.; Yokokawa, F.; Kanazawa, T.; Hirao, H.; Iwasaki, A.; Sakaki, J.; Teno, N.; Hitomi, Y.; Iwasaki, G.; Fukaya, H.; Nonomura, K.; Tanabe, K.; Koizumi, S.; Uchiyama, N.; Bevan, S.J.; Malcangio, M.; Gentry, C.; Fox, A.J.; Yaqoob, M.; Culshaw, A.J.; Allan Hallett, A.J. Discovery of orally bioavailable cathepsin S inhibitors for the reversal of neuropathic pain (2008), J. Med. Chem., 51, 5502-5505.
[Williams 2009] Williams, A.S.; Eynott, P.R.; Leung, S.Y.; Nath, P.; Jupp, R.; De Sanctis, G.T.; Resnick, R.; Adcock, I.M.; Chung, K.F. Role of cathepsin S in ozone-induced airway hyperresponsiveness and inflammation (2009), Pulm. Pharmacol. Ther., 22, 27-32.
[Yeh 2008] Yeh, H.Y.; Klesius, P.H. Molecular cloning, sequencing and characterization of channel catfish (Ictalurus punctatus, Rafinesque 1818) cathepsin S gene (2008), Vet. Immunol. Immunopathol., 126, 382-387.
[Sasaki 2010] Sasaki, T.; Kuzuya, M.; Nakamura, K.; Cheng, X.W.; Hayashi, T.; Song, H.; Hu, L.; Okumura, K.; Murohara, T.; Iguchi, A.; Sato, K. AT1 blockade attenuates atherosclerotic plaque destabilization accompanied by the suppression of cathepsin S activity in apoE-deficient mice (2010), Atherosclerosis, 210, 430-437.
[Coppini 2010] Coppini, L.P.; Barros, N.M.; Oliveira, M.; Hirata, I.Y.; Alves, M.F.; Paschoalin, T.; Assis, D.M.; Juliano, M.A.; Puzer, L.; Broemme, D.; Carmona, A.K. Plasminogen hydrolysis by cathepsin S and identification of derived peptides as selective substrate for cathepsin V and cathepsin L inhibitor (2010), Biol. Chem., 391, 561-570.
[Ameriks 2009a] Ameriks, M.K.; Axe, F.U.; Bembenek, S.D.; Edwards, J.P.; Gu, Y.; Karlsson, L.; Randal, M.; Sun, S.; Thurmond, R.L.; Zhu, J. Pyrazole-based cathepsin S inhibitors with arylalkynes as P1 binding elements (2009), Bioorg. Med. Chem. Lett., 19, 6131-6134.
[Ameriks 2009b] Ameriks, M.K.; Cai, H.; Edwards, J.P.; Gebauer, D.; Gleason, E.; Gu, Y.; Karlsson, L.; Nguyen, S.; Sun, S.; Thurmond, R.L.; Zhu, J. Pyrazole-based arylalkyne cathepsin S inhibitors. Part II: optimization of cellular potency (2009), Bioorg. Med. Chem. Lett., 19, 6135-6139.
[Lee-Dutra 2010] Lee-Dutra, A.; Wiener, D.K.; Arienti, K.L.; Liu, J.; Mani, N.; Ameriks, M.K.; Axe, F.U.; Gebauer, D.; Desai, P.J.; Nguyen, S.; Randal, M.; Thurmond, R.L.; Sun, S.; Karlsson, L.; Edwards, J.P.; Jones, T.K.; Grice, C.A. Discovery and SAR of novel pyrazole-based thioethers as cathepsin S inhibitors: part 1 (2010), Bioorg. Med. Chem. Lett., 20, 2370-2374.
[Wiener 2010a] Wiener, J.J.; Wickboldt, A.T.; Wiener, D.K.; Lee-Dutra, A.; Edwards, J.P.; Karlsson, L.; Nguyen, S.; Sun, S.; Jones, T.K.; Grice, C.A. Discovery and SAR of novel pyrazole-based thioethers as cathepsin S inhibitors. Part 2: Modification of P3, P4, and P5 regions (2010), Bioorg. Med. Chem. Lett., 20, 2375-2378.
[Wiener 2010b] Wiener, D.K.; Lee-Dutra, A.; Bembenek, S.; Nguyen, S.; Thurmond, R.L.; Sun, S.; Karlsson, L.; Grice, C.A.; Jones, T.K.; Edwards, J.P. Thioether acetamides as P3 binding elements for tetrahydropyrido-pyrazole cathepsin S inhibitors (2010), Bioorg. Med. Chem. Lett., 20, 2379-2382.
[Li 2009] Li, J.; Petrassi, H.; Tumanut, C.; Masick, B.; Trussell, C.; Harris, J. Substrate optimization for monitoring cathepsin C activity in live cells (2009), Bioorg. Med. Chem., 17, 1064-1070.
[Lindahl 2009] Lindahl, C.; Simonsson, M.; Bergh, A.; Thysell, E.; Antti, H.; Sund, M.; Wikstroem, P. Increased levels of macrophage-secreted cathepsin S during prostate cancer progression in TRAMP mice and patients (2009), Cancer Genomics Proteomics, 6, 149-159.
[Gu 2009] Gu, F.F.; Lue, S.Z.; Chen, Y.D.; Zhou, Y.J.; Song, X.T.; Jin, Z.N.; Liu, H. Relationship between plasma cathepsin S and cystatin C levels and coronary plaque morphology of mild to moderate lesions: an in vivo study using intravascular ultrasound (2009), Chin. Med. Sci., 122, 2820-2826.
[Burden 2009] Burden, R.E.; Gormley, J.A.; Jaquin, T.J.; Small, D.M.; Quinn, D.J.; Hegarty, S.M.; Ward, C.; Walker, B.; Johnston, J.A.; Olwill, S.A.; Scott, C.J. Antibody-mediated inhibition of cathepsin S blocks colorectal tumor invasion and angiogenesis (2009), Clin. Cancer Res., 15, 6042-6051.
[Wiener 2010c] Wiener, J.J.; Sun, S.; Thurmond, R.L. Recent advances in the design of cathepsin S inhibitors (2010), Curr. Top. Med. Chem., 10, 717-732.
[Schoenefuss 2009] Schoenefuss, A.; Wendt, W.; Schattling, B.; Schulten, R.; Hoffmann, K.; Stuecker, M.; Tigges, C.; Luebbert, H.; Stichel, C. Upregulation of cathepsin S in psoriatic keratinocytes (2009), Exp. Dermatol., 19, e80-e88.
[Paraoan 2009] Paraoan, L.; Gray, D.; Hiscott, P.; Garcia-Finana, M.; Lane, B.; Damato, B.; Grierson, I. Cathepsin S and its inhibitor cystatin C: imbalance in uveal melanoma (2009), Front. Biosci., 14, 2504-2513.
[Samokhin 2010] Samokhin, A.O.; Lythgo, P.A.; Gauthier, J.Y.; Percival, M.D.; Broemme, D. Pharmacological inhibition of cathepsin S decreases atherosclerotic lesions in Apoe-/- mice (2010), J. Cardiovasc. Pharmacol., 56, 98-105.
[Costantino 2009] Costantino, C.M.; Ploegh, H.L.; Hafler, D.A. Cathepsin S regulates class II MHC processing in human CD4+ HLA-DR+ T cells (2009), J. Immunol., 183, 945-952.
[Chen 2010] Chen, J.C.; Uang, B.J.; Lyu, P.C.; Chang, J.Y.; Liu, K.J.; Kuo, C.C.; Hsieh, H.P.; Wang, H.C.; Cheng, C.S.; Chang, Y.H.; Chang, M.D.; Chang, W.S.; Lin, C.C. Design and synthesis of alpha-ketoamides as cathepsin S inhibitors with potential applications against tumor invasion and angiogenesis (2010), J. Med. Chem., 53, 4545-4549.
[Clark 2009] Clark, A.K.; Yip, P.K.; Malcangio, M. The liberation of fractalkine in the dorsal horn requires microglial cathepsin S (2009), J. Neurosci., 29, 6945-6954.
[Lorenz 2010] Lorenz, J.C.; Busacca, C.A.; Feng, X.; Grinberg, N.; Haddad, N.; Johnson, J.; Kapadia, S.; Lee, H.; Saha, A.; Sarvestani, M.; Spinelli, E.M.; Varsolona, R.; Wei, X.; Zeng, X.; Senanayake, C.H. Large-scale asymmetric synthesis of a cathepsin S inhibitor (2010), J. Org. Chem., 75, 1155-1161.
[Deng 2010] Deng, X.; Liang, J.T.; Peterson, M.; Rynberg, R.; Cheung, E.; Mani, N.S. Practical synthesis of a Cathepsin S inhibitor: route identification, purification strategies, and serendipitous discovery of a crystalline salt form (2010), J. Org. Chem., 75, 1940-1947.
[Oliveira 2010] Oliveira, M.; Torquato, R.J.; Alves, M.F.; Juliano, M.A.; Broemme, D.; Barros, N.M.; Carmona, A.K. Improvement of cathepsin S detection using a designed FRET peptide based on putative natural substrates (2010), Peptides, 31, 562-567.
[Baston-Buest 2010] Baston-Buest, D.M.; Schanz, A.; Buest, S.; Fischer, J.C.; Kruessel, J.S.; Hess, A.P. The embryos cystatin C and F expression functions as a protective mechanism against the maternal proteinase cathepsin S in mice (2010), Reproduction, 139, 741-748.
[Wilder 2011] Wilder, C.L.; Park, K.Y.; Keegan, P.M.; Platt, M.O. Manipulating substrate and pH in zymography protocols selectively distinguishes cathepsins K, L, S, and V activity in cells and tissues (2011), Arch. Biochem. Biophys., 516, 52-57.
[Cai 2010a] Cai, J.; Baugh, M.; Black, D.; Long, C.; Jonathan Bennett, D.; Dempster, M.; Fradera, X.; Gillespie, J.; Andrews, F.; Boucharens, S.; Bruin, J.; Cameron, K.S.; Cumming, I.; Hamilton, W.; Jones, P.S.; Kaptein, A.; Kinghorn, E.; Maidment, M.; Martin, I.; Mitchell, A.; Rankovic, Z.; Robinson, J.; Scullion, P.; Uitdehaag, J.C.; Vink, P.; Westwood, P.; van Zeeland, M.; van Berkom, L.; Bastiani, M.; Meulemans, T. 6-Phenyl-1H-imidazo[4,5-c]pyridine-4-carbonitrile as cathepsin S inhibitors (2010), Bioorg. Med. Chem. Lett., 20, 4350-4354.
[Cai 2010b] Cai, J.; Bennett, D.J.; Rankovic, Z.; Dempster, M.; Fradera, X.; Gillespie, J.; Cumming, I.; Finlay, W.; Baugh, M.; Boucharens, S.; Bruin, J.; Cameron, K.S.; Hamilton, W.; Kerr, J.; Kinghorn, E.; McGarry, G.; Robinson, J.; Scullion, P.; Uitdehaag, J.C.; van Zeeland, M.; Potin, D.; Saniere, L.; Fouquet, A.; Chevallier, F.; Deronzier, H.; Dorleans, C.; Nicolai, E. 2-Phenyl-9H-purine-6-carbonitrile derivatives as selective cathepsin S inhibitors (2010), Bioorg. Med. Chem. Lett., 20, 4447-4450.
[Cai 2010c] Cai, J.; Fradera, X.; van Zeeland, M.; Dempster, M.; Cameron, K.S.; Bennett, D.J.; Robinson, J.; Popplestone, L.; Baugh, M.; Westwood, P.; Bruin, J.; Hamilton, W.; Kinghorn, E.; Long, C.; Uitdehaag, J.C. 4-(3-Trifluoromethylphenyl)-pyrimidine-2-carbonitrile as cathepsin S inhibitors: N3, not N1 is critically important (2010), Bioorg. Med. Chem. Lett., 20, 4507-4510.
[Kim 2010] Kim, N.Y.; Ahn, S.J.; Lee, A.R.; Seo, J.S.; Kim, M.S.; Kim, J.K.; Chung, J.K.; Lee, H.H. Cloning, expression analysis and enzymatic characterization of cathepsin S from olive flounder (Paralichthys olivaceus) (2010), Comp. Biochem. Physiol. B, 157, 238-247.
[Rauner 2014] Rauner, M.; Foeger-Samwald, U.; Kurz, M.F.; Bruenner-Kubath, C.; Schamall, D.; Kapfenberger, A.; Varga, P.; Kudlacek, S.; Wutzl, A.; Hoeger, H.; Zysset, P.K.; Shi, G.P.; Hofbauer, L.C.; Sipos, W.; Pietschmann, P. Cathepsin S controls adipocytic and osteoblastic differentiation, bone turnover, and bone microarchitecture (2014), Bone, 64, 281-287.
[Thakur 2014] Thakur, P.K.; Kumar, M.; Kumar, J.; Gantasala, N.P.; Rao, U. Structural and functional analysis of cathepsin S of Heterodera spp: a promising candidate for its control (2014), Indian J. Exp. Biol., 52, 223-231.
[Li 2015] Li, X.; Cheng, X.W.; Hu, L.; Wu, H.; Guo-Ping, H.; Hao, C.N.; Jiang, H.; Zhu, E.; Huang, Z.; Inoue, A.; Sasaki, T.; Du, Q.; Takeshita, K.; Okumura, K.; Murohara, T.; Kuzuya, M. Cathepsin S activity controls ischemia-induced neovascularization in mice (2015), Int. J. Cardiol., 183, 198-208.
[Wang 2017] Wang, Y.; Liu, X.; Lv, S.; Ren, J.; Ke, F. Identification and activity of a paralog of cathepsin S from yellow catfish (Pelteobagrus fulvidraco) involved in immune response (2017), Fish Shellfish Immunol., 61, 16-23 .
[Dekita 2017] Dekita, M.; Wu, Z.; Ni, J.; Zhang, X.; Liu, Y.; Yan, X.; Nakanishi, H.; Takahashi, I. Cathepsin S is involved in Th17 differentiation through the upregulation of IL-6 by activating PAR-2 after systemic exposure to lipopolysaccharide from Porphyromonas gingivalis (2017), Front. Pharmacol., 8, 470 .
[Sun 2016] Sun, B.G.; Chi, H. Cathepsin S of Sciaenops ocellatus identification, transcriptional expression and enzymatic activity (2016), Int. J. Biol. Macromol., 82, 76-82 .
[Oresic Bender 2015] Oresic Bender, K.; Ofori, L.; van der Linden, W.A.; Mock, E.D.; Datta, G.K.; Chowdhury, S.; Li, H.; Segal, E.; Sanchez Lopez, M.; Ellman, J.A.; Figdor, C.G.; Bogyo, M.; Verdoes, M. Design of a highly selective quenched activity-based probe and its application in dual color imaging studies of cathepsin S activity localization (2015), J. Am. Chem. Soc., 137, 4771-4777 .
[Kumar Vr 2016] Kumar Vr, S.; Darisipudi, M.N.; Steiger, S.; Devarapu, S.K.; Tato, M.; Kukarni, O.P.; Mulay, S.R.; Thomasova, D.; Popper, B.; Demleitner, J.; Zuchtriegel, G.; Reichel, C.; Cohen, C.D.; Lindenmeyer, M.T.; Liapis, H.; Moll, S.; Reid, E.; Stitt, A.W.; Schott, B.; Gruner, S.; Haap, W.; Ebeling, M.; Hartmann, G. Cathepsin S cleavage of protease-activated receptor-2 on endothelial cells promotes microvascular diabetes complications (2016), J. Am. Soc. Nephrol., 27, 1635-1649 .